Terpenoid biosynthesis in Aspergillus calidoustus (part 2 of 2)

Class: Secondary metabolite biosynthesis

Member: O-acyltransferase ausP, gene ausP, UniProt A0A0U5GIM7, EC 2.3.1.-
  Function: O-acyltransferase; part of the gene cluster that mediates the biosynthesis of calidodehydroaustin, a fungal meroterpenoid (PubMed:28233494, PubMed:29076725). The first step of the pathway is the synthesis of 3,5-dimethylorsellinic acid by the polyketide synthase ausA (PubMed:28233494). 3,5-dimethylorsellinic acid is then prenylated by the polyprenyl transferase ausN (PubMed:28233494). Further epoxidation by the FAD-dependent monooxygenase ausM and cyclization by the probable terpene cyclase ausL lead to the formation of protoaustinoid A (By similarity). Protoaustinoid A is then oxidized to spiro-lactone preaustinoid A3 by the combined action of the FAD-binding monooxygenases ausB and ausC, and the dioxygenase ausE (By similarity). Acid-catalyzed keto-rearrangement and ring contraction of the tetraketide portion of preaustinoid A3 by ausJ lead to the formation of preaustinoid A4 (By similarity). The aldo-keto reductase ausK, with the help of ausH, is involved in the next step by transforming preaustinoid A4 into isoaustinone which is in turn hydroxylated by the P450 monooxygenase ausI to form austinolide (By similarity). The cytochrome P450 monooxygenase ausG modifies austinolide to austinol (By similarity). Austinol is further acetylated to austin by the O-acetyltransferase ausP, which spontaneously changes to dehydroaustin (PubMed:28233494). The cytochrome P450 monooxygenase ausR then converts dehydroaustin is into 7-dehydrodehydroaustin (PubMed:28233494). The hydroxylation catalyzed by ausR permits the O-acetyltransferase ausQ to add an additional acetyl group to the molecule, leading to the formation of acetoxydehydroaustin (PubMed:28233494). The short chain dehydrogenase ausT catalyzes the reduction of the double bond present between carbon atoms 1 and 2 to convert 7-dehydrodehydroaustin into 1,2-dihydro-7-hydroxydehydroaustin (PubMed:28233494). AusQ catalyzes not only an acetylation reaction but also the addition of the PKS ausV diketide product to 1,2-dihydro-7-hydroxydehydroaustin, forming precalidodehydroaustin (PubMed:28233494). Finally, the iron/alpha-ketoglutarate-dependent dioxygenase converts precalidodehydroaustin into calidodehydroaustin (PubMed:28233494).
  Evidence for the pathway: experimental (PMID:28233494)
Member: O-acyltransferase ausQ, gene ausQ, UniProt A0A0U5GJY1, EC 2.3.1.-
  Function: O-acyltransferase; part of the gene cluster that mediates the biosynthesis of calidodehydroaustin, a fungal meroterpenoid (PubMed:28233494, PubMed:29076725). The first step of the pathway is the synthesis of 3,5-dimethylorsellinic acid by the polyketide synthase ausA (PubMed:28233494). 3,5-dimethylorsellinic acid is then prenylated by the polyprenyl transferase ausN (PubMed:28233494). Further epoxidation by the FAD-dependent monooxygenase ausM and cyclization by the probable terpene cyclase ausL lead to the formation of protoaustinoid A (By similarity). Protoaustinoid A is then oxidized to spiro-lactone preaustinoid A3 by the combined action of the FAD-binding monooxygenases ausB and ausC, and the dioxygenase ausE (By similarity). Acid-catalyzed keto-rearrangement and ring contraction of the tetraketide portion of preaustinoid A3 by ausJ lead to the formation of preaustinoid A4 (By similarity). The aldo-keto reductase ausK, with the help of ausH, is involved in the next step by transforming preaustinoid A4 into isoaustinone which is in turn hydroxylated by the P450 monooxygenase ausI to form austinolide (By similarity). The cytochrome P450 monooxygenase ausG modifies austinolide to austinol (By similarity). Austinol is further acetylated to austin by the O-acetyltransferase ausP, which spontaneously changes to dehydroaustin (PubMed:28233494). The cytochrome P450 monooxygenase ausR then converts dehydroaustin is into 7-dehydrodehydroaustin (PubMed:28233494). The hydroxylation catalyzed by ausR permits the O-acetyltransferase ausQ to add an additional acetyl group to the molecule, leading to the formation of acetoxydehydroaustin (PubMed:28233494). The short chain dehydrogenase ausT catalyzes the reduction of the double bond present between carbon atoms 1 and 2 to convert 7-dehydrodehydroaustin into 1,2-dihydro-7-hydroxydehydroaustin (PubMed:28233494). AusQ catalyzes not only an acetylation reaction but also the addition of the PKS ausV diketide product to 1,2-dihydro-7-hydroxydehydroaustin, forming precalidodehydroaustin (PubMed:28233494). Finally, the iron/alpha-ketoglutarate-dependent dioxygenase converts precalidodehydroaustin into calidodehydroaustin (PubMed:28233494).
  Evidence for the pathway: experimental (PMID:28233494)
Member: Cytochrome P450 monooxygenase ausR, gene ausR, UniProt A0A0U5CJT8, EC 1.-.-.-
  Cofactors: heme
  Location: Membrane; Single-pass membrane protein
  Function: Cytochrome P450 monooxygenase; part of the gene cluster that mediates the biosynthesis of calidodehydroaustin, a fungal meroterpenoid (PubMed:28233494, PubMed:29076725). The first step of the pathway is the synthesis of 3,5-dimethylorsellinic acid by the polyketide synthase ausA (PubMed:28233494). 3,5-dimethylorsellinic acid is then prenylated by the polyprenyl transferase ausN (PubMed:28233494). Further epoxidation by the FAD-dependent monooxygenase ausM and cyclization by the probable terpene cyclase ausL lead to the formation of protoaustinoid A (By similarity). Protoaustinoid A is then oxidized to spiro-lactone preaustinoid A3 by the combined action of the FAD-binding monooxygenases ausB and ausC, and the dioxygenase ausE (By similarity). Acid-catalyzed keto-rearrangement and ring contraction of the tetraketide portion of preaustinoid A3 by ausJ lead to the formation of preaustinoid A4 (By similarity). The aldo-keto reductase ausK, with the help of ausH, is involved in the next step by transforming preaustinoid A4 into isoaustinone which is in turn hydroxylated by the P450 monooxygenase ausI to form austinolide (By similarity). The cytochrome P450 monooxygenase ausG modifies austinolide to austinol (By similarity). Austinol is further acetylated to austin by the O-acetyltransferase ausP, which spontaneously changes to dehydroaustin (PubMed:28233494). The cytochrome P450 monooxygenase ausR then converts dehydroaustin is into 7-dehydrodehydroaustin (PubMed:28233494). The hydroxylation catalyzed by ausR permits the O-acetyltransferase ausQ to add an additional acetyl group to the molecule, leading to the formation of acetoxydehydroaustin (PubMed:28233494). The short chain dehydrogenase ausT catalyzes the reduction of the double bond present between carbon atoms 1 and 2 to convert 7-dehydrodehydroaustin into 1,2-dihydro-7-hydroxydehydroaustin (PubMed:28233494). AusQ catalyzes not only an acetylation reaction but also the addition of the PKS ausV diketide product to 1,2-dihydro-7-hydroxydehydroaustin, forming precalidodehydroaustin (PubMed:28233494). Finally, the iron/alpha-ketoglutarate-dependent dioxygenase converts precalidodehydroaustin into calidodehydroaustin (PubMed:28233494).
  Evidence for the pathway: experimental (PMID:28233494)
Member: Austinoid biosynthesis cluster protein S, gene ausS, UniProt A0A0U5CJU2
  Function: Part of the gene cluster that mediates the biosynthesis of calidodehydroaustin, a fungal meroterpenoid (PubMed:28233494, PubMed:29076725). The first step of the pathway is the synthesis of 3,5-dimethylorsellinic acid by the polyketide synthase ausA (PubMed:28233494). 3,5-dimethylorsellinic acid is then prenylated by the polyprenyl transferase ausN (PubMed:28233494). Further epoxidation by the FAD-dependent monooxygenase ausM and cyclization by the probable terpene cyclase ausL lead to the formation of protoaustinoid A (By similarity). Protoaustinoid A is then oxidized to spiro-lactone preaustinoid A3 by the combined action of the FAD-binding monooxygenases ausB and ausC, and the dioxygenase ausE (By similarity). Acid-catalyzed keto-rearrangement and ring contraction of the tetraketide portion of preaustinoid A3 by ausJ lead to the formation of preaustinoid A4 (By similarity). The aldo-keto reductase ausK, with the help of ausH, is involved in the next step by transforming preaustinoid A4 into isoaustinone which is in turn hydroxylated by the P450 monooxygenase ausI to form austinolide (By similarity). The cytochrome P450 monooxygenase ausG modifies austinolide to austinol (By similarity). Austinol is further acetylated to austin by the O-acetyltransferase ausP, which spontaneously changes to dehydroaustin (PubMed:28233494). The cytochrome P450 monooxygenase ausR then converts dehydroaustin is into 7-dehydrodehydroaustin (PubMed:28233494). The hydroxylation catalyzed by ausR permits the O-acetyltransferase ausQ to add an additional acetyl group to the molecule, leading to the formation of acetoxydehydroaustin (PubMed:28233494). The short chain dehydrogenase ausT catalyzes the reduction of the double bond present between carbon atoms 1 and 2 to convert 7-dehydrodehydroaustin into 1,2-dihydro-7-hydroxydehydroaustin (PubMed:28233494). AusQ catalyzes not only an acetylation reaction but also the addition of the PKS ausV diketide product to 1,2-dihydro-7-hydroxydehydroaustin, forming precalidodehydroaustin (PubMed:28233494). Finally, the iron/alpha-ketoglutarate-dependent dioxygenase converts precalidodehydroaustin into calidodehydroaustin (PubMed:28233494). AusS is necessary for austinoids production and may play a possible function as a regulator (PubMed:28233494).
  Function: May play a possible function as a regulator.
  Evidence for the pathway: curator inference (PMID:28233494)
Member: Short chain dehydrogenase ausT, gene ausT, UniProt A0A0U5GGX2, EC 1.1.1.-
  Function: Short chain dehydrogenase; part of the gene cluster that mediates the biosynthesis of calidodehydroaustin, a fungal meroterpenoid (PubMed:28233494, PubMed:29076725). The first step of the pathway is the synthesis of 3,5-dimethylorsellinic acid by the polyketide synthase ausA (PubMed:28233494). 3,5-dimethylorsellinic acid is then prenylated by the polyprenyl transferase ausN (PubMed:28233494). Further epoxidation by the FAD-dependent monooxygenase ausM and cyclization by the probable terpene cyclase ausL lead to the formation of protoaustinoid A (By similarity). Protoaustinoid A is then oxidized to spiro-lactone preaustinoid A3 by the combined action of the FAD-binding monooxygenases ausB and ausC, and the dioxygenase ausE (By similarity). Acid-catalyzed keto-rearrangement and ring contraction of the tetraketide portion of preaustinoid A3 by ausJ lead to the formation of preaustinoid A4 (By similarity). The aldo-keto reductase ausK, with the help of ausH, is involved in the next step by transforming preaustinoid A4 into isoaustinone which is in turn hydroxylated by the P450 monooxygenase ausI to form austinolide (By similarity). The cytochrome P450 monooxygenase ausG modifies austinolide to austinol (By similarity). Austinol is further acetylated to austin by the O-acetyltransferase ausP, which spontaneously changes to dehydroaustin (PubMed:28233494). The cytochrome P450 monooxygenase ausR then converts dehydroaustin is into 7-dehydrodehydroaustin (PubMed:28233494). The hydroxylation catalyzed by ausR permits the O-acetyltransferase ausQ to add an additional acetyl group to the molecule, leading to the formation of acetoxydehydroaustin (PubMed:28233494). The short chain dehydrogenase ausT catalyzes the reduction of the double bond present between carbon atoms 1 and 2 to convert 7-dehydrodehydroaustin into 1,2-dihydro-7-hydroxydehydroaustin (PubMed:28233494). AusQ catalyzes not only an acetylation reaction but also the addition of the PKS ausV diketide product to 1,2-dihydro-7-hydroxydehydroaustin, forming precalidodehydroaustin (PubMed:28233494). Finally, the iron/alpha-ketoglutarate-dependent dioxygenase converts precalidodehydroaustin into calidodehydroaustin (PubMed:28233494).
  Evidence for the pathway: experimental (PMID:28233494)
Member: Iron/alpha-ketoglutarate-dependent dioxygenase ausU, gene ausU, UniProt A0A0U5GJ41, EC 1.14.-.-
  Cofactors: Fe cation
  Function: Iron/alpha-ketoglutarate-dependent dioxygenase; part of the gene cluster that mediates the biosynthesis of calidodehydroaustin, a fungal meroterpenoid (PubMed:28233494, PubMed:29076725). The first step of the pathway is the synthesis of 3,5-dimethylorsellinic acid by the polyketide synthase ausA (PubMed:28233494). 3,5-dimethylorsellinic acid is then prenylated by the polyprenyl transferase ausN (PubMed:28233494). Further epoxidation by the FAD-dependent monooxygenase ausM and cyclization by the probable terpene cyclase ausL lead to the formation of protoaustinoid A (By similarity). Protoaustinoid A is then oxidized to spiro-lactone preaustinoid A3 by the combined action of the FAD-binding monooxygenases ausB and ausC, and the dioxygenase ausE (By similarity). Acid-catalyzed keto-rearrangement and ring contraction of the tetraketide portion of preaustinoid A3 by ausJ lead to the formation of preaustinoid A4 (By similarity). The aldo-keto reductase ausK, with the help of ausH, is involved in the next step by transforming preaustinoid A4 into isoaustinone which is in turn hydroxylated by the P450 monooxygenase ausI to form austinolide (By similarity). The cytochrome P450 monooxygenase ausG modifies austinolide to austinol (By similarity). Austinol is further acetylated to austin by the O-acetyltransferase ausP, which spontaneously changes to dehydroaustin (PubMed:28233494). The cytochrome P450 monooxygenase ausR then converts dehydroaustin is into 7-dehydrodehydroaustin (PubMed:28233494). The hydroxylation catalyzed by ausR permits the O-acetyltransferase ausQ to add an additional acetyl group to the molecule, leading to the formation of acetoxydehydroaustin (PubMed:28233494). The short chain dehydrogenase ausT catalyzes the reduction of the double bond present between carbon atoms 1 and 2 to convert 7-dehydrodehydroaustin into 1,2-dihydro-7-hydroxydehydroaustin (PubMed:28233494). AusQ catalyzes not only an acetylation reaction but also the addition of the PKS ausV diketide product to 1,2-dihydro-7-hydroxydehydroaustin, forming precalidodehydroaustin (PubMed:28233494). Finally, the iron/alpha-ketoglutarate-dependent dioxygenase converts precalidodehydroaustin into calidodehydroaustin (PubMed:28233494).
  Evidence for the pathway: curator inference (PMID:28233494)
Member: Highly reducing polyketide synthase ausV, gene ausV, UniProt A0A0U5GK88, EC 2.3.1.-
  Function: Highly reducing polyketide synthase; part of the gene cluster that mediates the biosynthesis of calidodehydroaustin, a fungal meroterpenoid (PubMed:28233494, PubMed:29076725). The first step of the pathway is the synthesis of 3,5-dimethylorsellinic acid by the polyketide synthase ausA (PubMed:28233494). 3,5-dimethylorsellinic acid is then prenylated by the polyprenyl transferase ausN (PubMed:28233494). Further epoxidation by the FAD-dependent monooxygenase ausM and cyclization by the probable terpene cyclase ausL lead to the formation of protoaustinoid A (By similarity). Protoaustinoid A is then oxidized to spiro-lactone preaustinoid A3 by the combined action of the FAD-binding monooxygenases ausB and ausC, and the dioxygenase ausE (By similarity). Acid-catalyzed keto-rearrangement and ring contraction of the tetraketide portion of preaustinoid A3 by ausJ lead to the formation of preaustinoid A4 (By similarity). The aldo-keto reductase ausK, with the help of ausH, is involved in the next step by transforming preaustinoid A4 into isoaustinone which is in turn hydroxylated by the P450 monooxygenase ausI to form austinolide (By similarity). The cytochrome P450 monooxygenase ausG modifies austinolide to austinol (By similarity). Austinol is further acetylated to austin by the O-acetyltransferase ausP, which spontaneously changes to dehydroaustin (PubMed:28233494). The cytochrome P450 monooxygenase ausR then converts dehydroaustin is into 7-dehydrodehydroaustin (PubMed:28233494). The hydroxylation catalyzed by ausR permits the O-acetyltransferase ausQ to add an additional acetyl group to the molecule, leading to the formation of acetoxydehydroaustin (PubMed:28233494). The short chain dehydrogenase ausT catalyzes the reduction of the double bond present between carbon atoms 1 and 2 to convert 7-dehydrodehydroaustin into 1,2-dihydro-7-hydroxydehydroaustin (PubMed:28233494). AusQ catalyzes not only an acetylation reaction but also the addition of the PKS ausV diketide product to 1,2-dihydro-7-hydroxydehydroaustin, forming precalidodehydroaustin (PubMed:28233494). Finally, the iron/alpha-ketoglutarate-dependent dioxygenase converts precalidodehydroaustin into calidodehydroaustin (PubMed:28233494).
  Evidence for the pathway: experimental (PMID:28233494)
Member: Austinoid biosynthesis cluster protein W, gene ausW, UniProt A0A0U5GHH9
  Function: Part of the gene cluster that mediates the biosynthesis of calidodehydroaustin, a fungal meroterpenoid (PubMed:28233494, PubMed:29076725). The first step of the pathway is the synthesis of 3,5-dimethylorsellinic acid by the polyketide synthase ausA (PubMed:28233494). 3,5-dimethylorsellinic acid is then prenylated by the polyprenyl transferase ausN (PubMed:28233494). Further epoxidation by the FAD-dependent monooxygenase ausM and cyclization by the probable terpene cyclase ausL lead to the formation of protoaustinoid A (By similarity). Protoaustinoid A is then oxidized to spiro-lactone preaustinoid A3 by the combined action of the FAD-binding monooxygenases ausB and ausC, and the dioxygenase ausE (By similarity). Acid-catalyzed keto-rearrangement and ring contraction of the tetraketide portion of preaustinoid A3 by ausJ lead to the formation of preaustinoid A4 (By similarity). The aldo-keto reductase ausK, with the help of ausH, is involved in the next step by transforming preaustinoid A4 into isoaustinone which is in turn hydroxylated by the P450 monooxygenase ausI to form austinolide (By similarity). The cytochrome P450 monooxygenase ausG modifies austinolide to austinol (By similarity). Austinol is further acetylated to austin by the O-acetyltransferase ausP, which spontaneously changes to dehydroaustin (PubMed:28233494). The cytochrome P450 monooxygenase ausR then converts dehydroaustin is into 7-dehydrodehydroaustin (PubMed:28233494). The hydroxylation catalyzed by ausR permits the O-acetyltransferase ausQ to add an additional acetyl group to the molecule, leading to the formation of acetoxydehydroaustin (PubMed:28233494). The short chain dehydrogenase ausT catalyzes the reduction of the double bond present between carbon atoms 1 and 2 to convert 7-dehydrodehydroaustin into 1,2-dihydro-7-hydroxydehydroaustin (PubMed:28233494). AusQ catalyzes not only an acetylation reaction but also the addition of the PKS ausV diketide product to 1,2-dihydro-7-hydroxydehydroaustin, forming precalidodehydroaustin (PubMed:28233494). Finally, the iron/alpha-ketoglutarate-dependent dioxygenase converts precalidodehydroaustin into calidodehydroaustin (PubMed:28233494).
  Evidence for the pathway: curator inference (PMID:28233494)
Member: Short chain dehydrogenase ausX, gene ausX, UniProt A0A0U5GHD4, EC 1.1.1.-
  Function: Short chain dehydrogenase; part of the gene cluster that mediates the biosynthesis of calidodehydroaustin, a fungal meroterpenoid (PubMed:28233494, PubMed:29076725). The first step of the pathway is the synthesis of 3,5-dimethylorsellinic acid by the polyketide synthase ausA (PubMed:28233494). 3,5-dimethylorsellinic acid is then prenylated by the polyprenyl transferase ausN (PubMed:28233494). Further epoxidation by the FAD-dependent monooxygenase ausM and cyclization by the probable terpene cyclase ausL lead to the formation of protoaustinoid A (By similarity). Protoaustinoid A is then oxidized to spiro-lactone preaustinoid A3 by the combined action of the FAD-binding monooxygenases ausB and ausC, and the dioxygenase ausE (By similarity). Acid-catalyzed keto-rearrangement and ring contraction of the tetraketide portion of preaustinoid A3 by ausJ lead to the formation of preaustinoid A4 (By similarity). The aldo-keto reductase ausK, with the help of ausH, is involved in the next step by transforming preaustinoid A4 into isoaustinone which is in turn hydroxylated by the P450 monooxygenase ausI to form austinolide (By similarity). The cytochrome P450 monooxygenase ausG modifies austinolide to austinol (By similarity). Austinol is further acetylated to austin by the O-acetyltransferase ausP, which spontaneously changes to dehydroaustin (PubMed:28233494). The cytochrome P450 monooxygenase ausR then converts dehydroaustin is into 7-dehydrodehydroaustin (PubMed:28233494). The hydroxylation catalyzed by ausR permits the O-acetyltransferase ausQ to add an additional acetyl group to the molecule, leading to the formation of acetoxydehydroaustin (PubMed:28233494). The short chain dehydrogenase ausT catalyzes the reduction of the double bond present between carbon atoms 1 and 2 to convert 7-dehydrodehydroaustin into 1,2-dihydro-7-hydroxydehydroaustin (PubMed:28233494). AusQ catalyzes not only an acetylation reaction but also the addition of the PKS ausV diketide product to 1,2-dihydro-7-hydroxydehydroaustin, forming precalidodehydroaustin (PubMed:28233494). Finally, the iron/alpha-ketoglutarate-dependent dioxygenase converts precalidodehydroaustin into calidodehydroaustin (PubMed:28233494).
  Evidence for the pathway: curator inference (PMID:28233494)
Member: Low-reducing polyketide synthase drtA, gene drtA, UniProt A0A0U4ZX08, EC 2.3.1.-
  Function: Low-reducing polyketide synthase; part of the gene cluster that mediates the biosynthesis of various drimane-type sesquiterpene esters, compounds that exhibit diverse biological activities and are widely present in eukaryotes (PubMed:34468074). The pathway begins with the synthesis of the backbone drimenol by the terpene cyclase drtB using farnesyl pyrophosphate (FPP) as substrate (PubMed:34468074). The cytochrome P450 monooxygenase drtD is then responsible for the hydroxylations at C-6, C-9 and C-12, as well as the oxidation of hydroxyl groups at C-6 and C-11 to a ketone and an aldehyde, respectively (PubMed:34468074). Then, the biosynthesis can go in two directions, either the hydroxylated drimenol is further hydroxylated at C-2 and C-3 by an enzyme(s) not associated with the drt cluster, or the FAD-binding oxidoreductase drtC further oxidizes C-11 or C-12 to form the butyrolactone ring (PubMed:34468074). DrtB, drtD and drtC are solely responsible for the formation of the different drimane structures observed during drimane sesquiterpenes biosynthesis (PubMed:34468074). The polyketide synthase drtA synthesizes different lengths (C6 and C8) of PKS chains, which are then oxidized to varying degrees by the short-chain dehydrogenase drtF (PubMed:34468074). Finally, these PKS chains are transferred onto drimane sesquiterpenes by the acyltransferase drtE, forming the sesquiterpene esters (PubMed:34468074). In addition to the different fatty acyl-CoA chains produced by drtA, drtE is also able to use cinnamoyl-CoA as a substrate (PubMed:34468074).
  Evidence for the pathway: experimental (PMID:34468074)
Member: Drimenol cyclase drtB, gene drtB, UniProt A0A0U5GNT1, EC 4.2.3.194
  (2E,6E)-farnesyl diphosphate + H2O => (5S,9S,10S)-drim-7-en-11-ol + diphosphate [RHEA:28290] PMID:34468074
  Function: Drimenol cyclase; part of the gene cluster that mediates the biosynthesis of various drimane-type sesquiterpene esters, compounds that exhibit diverse biological activities and are widely present in eukaryotes (PubMed:34468074). The pathway begins with the synthesis of the backbone drimenol by the terpene cyclase drtB using farnesyl pyrophosphate (FPP) as substrate (PubMed:34468074). The cytochrome P450 monooxygenase drtD is then responsible for the hydroxylations at C-6, C-9 and C-12, as well as the oxidation of hydroxyl groups at C-6 and C-11 to a ketone and an aldehyde, respectively (PubMed:34468074). Then, the biosynthesis can go in two directions, either the hydroxylated drimenol is further hydroxylated at C-2 and C-3 by an enzyme(s) not associated with the drt cluster, or the FAD-binding oxidoreductase drtC further oxidizes C-11 or C-12 to form the butyrolactone ring (PubMed:34468074). DrtB, drtD and drtC are solely responsible for the formation of the different drimane structures observed during drimane sesquiterpenes biosynthesis (PubMed:34468074). The polyketide synthase drtA synthesizes different lengths (C6 and C8) of PKS chains, which are then oxidized to varying degrees by the short-chain dehydrogenase drtF (PubMed:34468074). Finally, these PKS chains are transferred onto drimane sesquiterpenes by the acyltransferase drtE, forming the sesquiterpene esters (PubMed:34468074). In addition to the different fatty acyl-CoA chains produced by drtA, drtE is also able to use cinnamoyl-CoA as a substrate (PubMed:34468074).
  Evidence for the pathway: experimental (PMID:34468074)
Member: FAD-dependent monooxygenase drtC, gene drtC, UniProt A0A0U5GQ05, EC 1.-.-.-
  Cofactors: FAD
  Function: FAD-dependent monooxygenase; part of the gene cluster that mediates the biosynthesis of various drimane-type sesquiterpene esters, compounds that exhibit diverse biological activities and are widely present in eukaryotes (PubMed:34468074). The pathway begins with the synthesis of the backbone drimenol by the terpene cyclase drtB using farnesyl pyrophosphate (FPP) as substrate (PubMed:34468074). The cytochrome P450 monooxygenase drtD is then responsible for the hydroxylations at C-6, C-9 and C-12, as well as the oxidation of hydroxyl groups at C-6 and C-11 to a ketone and an aldehyde, respectively (PubMed:34468074). Then, the biosynthesis can go in two directions, either the hydroxylated drimenol is further hydroxylated at C-2 and C-3 by an enzyme(s) not associated with the drt cluster, or the FAD-binding oxidoreductase drtC further oxidizes C-11 or C-12 to form the butyrolactone ring (PubMed:34468074). DrtB, drtD and drtC are solely responsible for the formation of the different drimane structures observed during drimane sesquiterpenes biosynthesis (PubMed:34468074). The polyketide synthase drtA synthesizes different lengths (C6 and C8) of PKS chains, which are then oxidized to varying degrees by the short-chain dehydrogenase drtF (PubMed:34468074). Finally, these PKS chains are transferred onto drimane sesquiterpenes by the acyltransferase drtE, forming the sesquiterpene esters (PubMed:34468074). In addition to the different fatty acyl-CoA chains produced by drtA, drtE is also able to use cinnamoyl-CoA as a substrate (PubMed:34468074).
  Evidence for the pathway: experimental (PMID:34468074)
Member: Cytochrome P450 monooxygenase drtD, gene drtD, UniProt A0A0U5GRB4, EC 1.-.-.-
  Cofactors: heme
  Location: Membrane; Single-pass membrane protein
  Function: Cytochrome P450 monooxygenase; part of the gene cluster that mediates the biosynthesis of various drimane-type sesquiterpene esters, compounds that exhibit diverse biological activities and are widely present in eukaryotes (PubMed:34468074). The pathway begins with the synthesis of the backbone drimenol by the terpene cyclase drtB using farnesyl pyrophosphate (FPP) as substrate (PubMed:34468074). The cytochrome P450 monooxygenase drtD is then responsible for the hydroxylations at C-6, C-9 and C-12, as well as the oxidation of hydroxyl groups at C-6 and C-11 to a ketone and an aldehyde, respectively (PubMed:34468074). Then, the biosynthesis can go in two directions, either the hydroxylated drimenol is further hydroxylated at C-2 and C-3 by an enzyme(s) not associated with the drt cluster, or the FAD-binding oxidoreductase drtC further oxidizes C-11 or C-12 to form the butyrolactone ring (PubMed:34468074). DrtB, drtD and drtC are solely responsible for the formation of the different drimane structures observed during drimane sesquiterpenes biosynthesis (PubMed:34468074). The polyketide synthase drtA synthesizes different lengths (C6 and C8) of PKS chains, which are then oxidized to varying degrees by the short-chain dehydrogenase drtF (PubMed:34468074). Finally, these PKS chains are transferred onto drimane sesquiterpenes by the acyltransferase drtE, forming the sesquiterpene esters (PubMed:34468074). In addition to the different fatty acyl-CoA chains produced by drtA, drtE is also able to use cinnamoyl-CoA as a substrate (PubMed:34468074).
  Evidence for the pathway: experimental (PMID:34468074)
Member: Acyltransferase drtE, gene drtE, UniProt A0A0U5CNN8, EC 2.3.-.-
  Function: Acyltransferase; part of the gene cluster that mediates the biosynthesis of various drimane-type sesquiterpene esters, compounds that exhibit diverse biological activities and are widely present in eukaryotes (PubMed:34468074). The pathway begins with the synthesis of the backbone drimenol by the terpene cyclase drtB using farnesyl pyrophosphate (FPP) as substrate (PubMed:34468074). The cytochrome P450 monooxygenase drtD is then responsible for the hydroxylations at C-6, C-9 and C-12, as well as the oxidation of hydroxyl groups at C-6 and C-11 to a ketone and an aldehyde, respectively (PubMed:34468074). Then, the biosynthesis can go in two directions, either the hydroxylated drimenol is further hydroxylated at C-2 and C-3 by an enzyme(s) not associated with the drt cluster, or the FAD-binding oxidoreductase drtC further oxidizes C-11 or C-12 to form the butyrolactone ring (PubMed:34468074). DrtB, drtD and drtC are solely responsible for the formation of the different drimane structures observed during drimane sesquiterpenes biosynthesis (PubMed:34468074). The polyketide synthase drtA synthesizes different lengths (C6 and C8) of PKS chains, which are then oxidized to varying degrees by the short-chain dehydrogenase drtF (PubMed:34468074). Finally, these PKS chains are transferred onto drimane sesquiterpenes by the acyltransferase drtE, forming the sesquiterpene esters (PubMed:34468074). In addition to the different fatty acyl-CoA chains produced by drtA, drtE is also able to use cinnamoyl-CoA as a substrate (PubMed:34468074).
  Evidence for the pathway: experimental (PMID:34468074)
Member: Short-chain dehydrogenase/reductase drtF, gene drtF, UniProt A0A0U5CNP2, EC 1.1.1.-
  Function: Short-chain dehydrogenase/reductase; part of the gene cluster that mediates the biosynthesis of various drimane-type sesquiterpene esters, compounds that exhibit diverse biological activities and are widely present in eukaryotes (PubMed:34468074). The pathway begins with the synthesis of the backbone drimenol by the terpene cyclase drtB using farnesyl pyrophosphate (FPP) as substrate (PubMed:34468074). The cytochrome P450 monooxygenase drtD is then responsible for the hydroxylations at C-6, C-9 and C-12, as well as the oxidation of hydroxyl groups at C-6 and C-11 to a ketone and an aldehyde, respectively (PubMed:34468074). Then, the biosynthesis can go in two directions, either the hydroxylated drimenol is further hydroxylated at C-2 and C-3 by an enzyme(s) not associated with the drt cluster, or the FAD-binding oxidoreductase drtC further oxidizes C-11 or C-12 to form the butyrolactone ring (PubMed:34468074). DrtB, drtD and drtC are solely responsible for the formation of the different drimane structures observed during drimane sesquiterpenes biosynthesis (PubMed:34468074). The polyketide synthase drtA synthesizes different lengths (C6 and C8) of PKS chains, which are then oxidized to varying degrees by the short-chain dehydrogenase drtF (PubMed:34468074). Finally, these PKS chains are transferred onto drimane sesquiterpenes by the acyltransferase drtE, forming the sesquiterpene esters (PubMed:34468074). In addition to the different fatty acyl-CoA chains produced by drtA, drtE is also able to use cinnamoyl-CoA as a substrate (PubMed:34468074).
  Evidence for the pathway: experimental (PMID:34468074)
